Ciao3 (MGI:MGI:1914813)
GO-CAM causal activity model. Organism: Mus musculus.

Annotated activities:
- Ciao3 acts causally upstream of or within iron-sulfur cluster assembly [mutant phenotype: PMID 21367862]
- Ciao3 acts causally upstream of or within hematopoietic progenitor cell differentiation [mutant phenotype: PMID 24029230]